AADAT (aminoadipate aminotransferase)
Signalling relations curated in SPIKE. Organism: Homo sapiens.

- Downstream: AADAT regulates (effect not stated) RANBP2 by phosphorylation [Olsen 2010, PMID 20068231]